Organism: Beijerinckia indica subsp. indica (strain ATCC 9039 / DSM 1715 / NCIMB 8712)

Sub-pathway: isopentenyl diphosphate from 1-deoxy-D-xylulose 5-phosphate
Step 5 of 6: 4-hydroxy-3-methylbut-2-en-1-yl diphosphate synthase (flavodoxin), gene ispG (Bind_0434), UniProt B2IE63, EC 1.17.7.3
  (2E)-4-hydroxy-3-methylbut-2-enyl diphosphate + oxidized [flavodoxin] + H2O + 2 H(+) = 2-C-methyl-D-erythritol 2,4-cyclic diphosphate + reduced [flavodoxin] [RHEA:43604]
  Cofactors: [4Fe-4S] cluster
  Function: Converts 2C-methyl-D-erythritol 2,4-cyclodiphosphate (ME-2,4cPP) into 1-hydroxy-2-methyl-2-(E)-butenyl 4-diphosphate.
  Evidence for the pathway: by sequence model
Step 6 of 6: 4-hydroxy-3-methylbut-2-enyl diphosphate reductase, gene ispH (Bind_1904), UniProt B2IED0, EC 1.17.7.4
  isopentenyl diphosphate + 2 oxidized [2Fe-2S]-[ferredoxin] + H2O = (2E)-4-hydroxy-3-methylbut-2-enyl diphosphate + 2 reduced [2Fe-2S]-[ferredoxin] + 2 H(+) [RHEA:24488]
  dimethylallyl diphosphate + 2 oxidized [2Fe-2S]-[ferredoxin] + H2O = (2E)-4-hydroxy-3-methylbut-2-enyl diphosphate + 2 reduced [2Fe-2S]-[ferredoxin] + 2 H(+) [RHEA:24825]
  Cofactors: [4Fe-4S] cluster
  Evidence for the pathway: by sequence model

Pathway: isopentenyl diphosphate biosynthesis via DXP pathway (isoprenoid biosynthesis) in Beijerinckia indica subsp. indica (strain ATCC 9039 / DSM 1715 / NCIMB 8712).
